MNXR142829: Glycosyl transferase

Reaction: UDP + Salmochelin-S4 = UDP-alpha-D-glucose + Enterobactin monoglycosylated
Not balanced or not checked.

The same reaction in each source database:
- BiGG ENTERGLCT2 (Glycosyl transferase): H+ + UDP C9H11N2O12P2 + Salmochelin-S4 = UDPglucose + Enterobactin monoglycosylated
